A drug group

The drug group described above: Pirisudanol
KEGG drug group DG00979

## Members
* D07347  Pirisudanol (INN)
* D08390  Pirisudanol dimaleate

## Comment
* ATC code: N06BX08
